Complex: Non-canonical polycomb repressive complex 1.5, RING2-YAF2-CKIIA1-A2 variant
Organism: Homo sapiens
Complex Portal accession: CPX-7591
Also called: ncPRC1.5 complex; Non-canonical PRC1 complex

Acts as a transcriptional activator. Lacks ubiquitin ligase activity due to the inhibitory phosphorylation of RNF2 at serine 168 by casein kinase 2. The neuronal transcription factor AUTS2, recruits the EP300 transcriptional co-activator to promote gene activation.

Properties: The RNF2 and PCGF component associate through extensive contacts between partially hydrophilic surfaces of their RING fingers, forming a heterodimeric RING ubiquitin ligase.

Gene Ontology: chromatin (GO:0000785); heterochromatin formation (GO:0031507); PRC1 complex (GO:0035102); positive regulation of DNA-templated transcription (GO:0045893)

Components:
1. the complex Casein kinase II complex, CSNK2A1-CNSK2A2 variant (CPX-2437)
2. PCGF5 (Polycomb group RING finger protein 5, UniProt Q86SE9)
3. YAF2 (YY1-associated factor 2, UniProt Q8IY57)
4. AUTS2 (Autism susceptibility gene 2 protein, UniProt Q8WXX7)
5. RNF2 (E3 ubiquitin-protein ligase RING2, UniProt Q99496)

All protein subunits: AUTS2, CSNK2A1, CSNK2A2, CSNK2B, PCGF5, RNF2, YAF2
EC: 2.7.11.1
Rhea reactions: RHEA:17989, RHEA:46608
Evidence: biological system reconstruction evidence based on inference from background scientific knowledge used in manual assertion (ECO:0005547)
References: PMID 22325352, PMID 25519132, PMID 35431798, PMID 33202645